A mathematical model

Component M
  values: M = 0.1 nanomolar, vs = 1.6 flux, vm = 0.505 flux, Km = 0.5 nanomolar, KI = 1 nanomolar, n = 4
  d(M)/dtime = vs * KI^n / (KI^n + FN^n) - vm * M / (Km + M)
Component FC
  values: FC = 0.1 nanomolar, ks = 0.5 first order rate constant, vd = 1.4 flux, Kd = 0.13 nanomolar
  d(FC)/dtime = ks * M + k2 * FN - (vd * FC / (Kd + FC) + k1 * FC)
  Ft = FC + FN
Component FN
  values: FN = 0.1 nanomolar
  d(FN)/dtime = k1 * FC - k2 * FN
Component parameters
  values: k1 = 0.5 first order rate constant, k2 = 0.6 first order rate constant

This is Limit cycle models for circadian rhythms based on transcriptional regulation in Drosophila and Neurospora (CellML model, repository ModelEngineering/ExplorerSB).

Publication: PMID 10643740

This CellML model runs in COR and OpenCell to reproduce the published results (figure 2c). The units are consistent. This particular version of the model has been translated from equations 4a-4c (Neurospora).
ABSTRACT: We examine theoretical models for circadian oscillations based on transcriptional regulation in Drosophila and Neurospora. For Drosophila, the molecular model is based on the negative feedback exerted on the expression of the per and tim genes by the complex formed between the PER and TIM proteins. For Neurospora, similarly, the model relies on the feedback exerted on the expression of the frq gene by its protein product FRQ. In both models, sustained rhythmic variations in protein and mRNA levels occur in continuous darkness, in the form of limit cycle oscillations. The effect of light on circadian rhythms is taken into account in the models by considering that it triggers degradation of the TIM protein in Drosophila, and frq transcription in Neurospora. When incorporating the control exerted by light at the molecular level, we show that the models can account for the entrainment of circadian rhythms by light-dark cycles and for the damping of the oscillations in constant light, though such damping occurs more readily in the Drosophila model. The models account for the phase shifts induced by light pulses and allow the construction of phase response curves. These compare well with experimental results obtained in Drosophila. The model for Drosophila shows that when applied at the appropriate phase, light pulses of appropriate duration and magnitude can permanently or transiently suppress circadian rhythmicity. We investigate the effects of the magnitude of light-induced changes on oscillatory behavior. Finally, we discuss the common and distinctive features of circadian oscillations in the two organisms.
The original paper reference is cited below:
Limit Cycle Models for Circadian Rhythms Based on Transcriptional Regulation in Drosophila and Neurospora, Jean-Christophe Leloup, Didier Gonze, and Albert Goldbeter, 1999, Journal of Biological Rhythms, 14, 433-448. PubMed ID: 10643740